Curated chemical-gene interactions, Comparative Toxicogenomics Database
Organism: Homo sapiens

Interactions in context:
- [the compound results in decreased activity of KDR protein] inhibits the reaction [Resveratrol results in increased secretion of MMP2 protein] (PMID 22314268)
- [the compound results in decreased activity of KDR protein] inhibits the reaction [Resveratrol results in increased secretion of MMP9 protein] (PMID 22314268)
- [the compound results in decreased activity of KDR protein] which results in decreased susceptibility to Resveratrol (PMID 22314268)

Effects on cell and tissue processes:
- the compound promotes the reaction [Hydrogen Peroxide results in increased negative regulation of cell population proliferation], in Human Umbilical Vein Endothelial Cells (PMID 18239155)

Compound: SU 1498 (MeSH C483044)
